Relations of Homo sapiens SLC14A1 in HumanCyc, through Pathway Commons
Pathway Commons derived these pairs by rule from the database's reactions. Any PMIDs belong to those reactions, and may not test the pair.

SLC14A1 controls transport of the chemical urea [PMID 7989337, 8647271, 10564231, 11027599, 11573934, 12084581 and 3 more].